Drug: Cisatracurium besylate (USP)
KEGG drug D00759
Also called: Cisatracurium besilate (INN); Nimbex (TN)

Properties
* Formula: C53H72N2O12. (C6H5O3S)2
* Exact mass: 1242.5004
* Mol weight: 1243.48

Efficacy
* Anesthetic (adjunct), Neuromuscular blocking agent

Pathways of the targets
* Neuroactive ligand-receptor interaction (hsa04080)

Class
* Musculo-skeletal system agent
* DG02029  Muscle relaxant
* DG01696  Peripherally-acting muscle relaxant
* DG03117  Nondepolarizing neuromuscular blocking agent
* DG01742  Quaternary ammonium compound type muscle relaxant

Products
* CISATRACURIUM (Fresenius Kabi USA), CISATRACURIUM BESYLATE (Armas Pharmaceuticals), CISATRACURIUM BESYLATE (Avenacy), CISATRACURIUM BESYLATE (Camber Pharmaceuticals), CISATRACURIUM BESYLATE (Caplin Steriles Limited), CISATRACURIUM BESYLATE (Eugia US LLC), CISATRACURIUM BESYLATE (Gland Pharma Limited), CISATRACURIUM BESYLATE (Hikma Pharmaceuticals USA), CISATRACURIUM BESYLATE (Hikma Pharmaceuticals USA), CISATRACURIUM BESYLATE (Hospira), CISATRACURIUM BESYLATE (Meitheal Pharmaceuticals), CISATRACURIUM BESYLATE (Meitheal Pharmaceuticals), CISATRACURIUM BESYLATE (Sandoz), CISATRACURIUM BESYLATE (Sandoz), CISATRACURIUM BESYLATE (Slate Run Pharmaceuticals), CISATRACURIUM BESYLATE (Slate Run Pharmaceuticals), CISATRACURIUM BESYLATE (Somerset Therapeutics), CISATRACURIUM BESYLATE (Somerset Therapeutics), CISATRACURIUM BESYLATE (Zydus Lifesciences Limited), CISATRACURIUM BESYLATE (Zydus Pharmaceuticals USA)

Classification
* Anatomical Therapeutic Chemical (ATC) classification > M MUSCULO-SKELETAL SYSTEM > M03 MUSCLE RELAXANTS > M03A MUSCLE RELAXANTS, PERIPHERALLY ACTING AGENTS > M03AC Other quaternary ammonium compounds > M03AC11 Cisatracurium
* Drug groups > Musculo-skeletal system agent > DG02029  Muscle relaxant > DG01696  Peripherally-acting muscle relaxant > DG03117  Nondepolarizing neuromuscular blocking agent
* Drug groups > Musculo-skeletal system agent > DG01742  Quaternary ammonium compound type muscle relaxant
* Target-based classification of drugs > Ion channels > Ligand-gated ion channels > Acetylcholine (nicotinic) > CHRN (neuronal type)

Comment
* ATC code: M03AC11
* Product: D00759<US>

Cross-references
* CAS: 96946-42-8
* PubChem: 7847824
* ChEBI: 3721
* LigandBox: D00759
